Cross-linking of proteins and the conjugation of polyamines to proteins: reactions of human microbiome metabolites

Source: MiMeDB, the Microbial Metabolites Database

Reactions (main precursor => main product):
L-Glutamine => Ammonium; enzyme: Protein-glutamine gamma-glutamyltransferase; found in 22 microbes, among them Bacillus thuringiensis, Bacillus cytotoxicus, Bacillus pumilus, Bacillus weihenstephanensis, Bacillus cereus, Bacillus anthracis, Bacillus subtilis, Bacillus licheniformis, Pseudomonas aeruginosa, Bacillus halodurans; source RHEA